# COL28A1
Organism: Homo sapiens
Identifier: Q2UY09
Protein name: Collagen alpha-1(XXVIII) chain

Regulation collected from pathway and interaction resources:
- AR (Androgen receptor) regulates transcription of COL28A1 [HTRIdb; PMID 20610535]

Intercellular roles and location: ecm, extracellular, intracellular, ligand, secreted